Stat1: innate immunity interactions
Curated in InnateDB. Organism: Mus musculus.

Stat1 physically associates with Il17a promoter (physical association; Il17a DNA). chromatin immunoprecipitation assay, T cell, spleen, PMID 24408967
Stat1 physically associates with Tap1 promoter (physical association; Stat1 as stimulator). electrophoretic mobility shift assay, macrophage, bone marrow, PMID 14735146